Relations of Homo sapiens OAT in KEGG, through Pathway Commons
Pathway Commons derived these pairs by rule from the database's reactions. Any PMIDs belong to those reactions, and may not test the pair.

OAT catalyses a step that follows the step catalysed by GGH; NIT2; OPLAH.
OAT catalyses a step that precedes the step catalysed by BBOX1; L2HGDH; PLOD1; PLOD2; PLOD3; TMLHE [PMID 1737786, 6819292, 9514741, 11431483, 15754339].